NADPH--cytochrome P450 reductase (NCP1, YHR042W, UniProt P16603); also called CPR, P450R

Organism: Saccharomyces cerevisiae S288C
EC: 1.6.2.4
Location: Endoplasmic reticulum membrane; Single-pass membrane protein
General function: Involved in oxidoreductase activity
Specific function: This enzyme is required for electron transfer from NADP to cytochrome P450 in microsomes. It can also provide electron transfer to heme oxygenase and cytochrome B5

Metabolites:
NADPH; NADP; ergosta-5,7,24(28)-trien-3beta-ol; ergosta-5,7,22,24(28)-tetraen-3beta-ol; N-Formyl-L-tyrosine; (S)-2,3-epoxysqualene; N,N'-Diformyldityrosine; squalene; hydron; water; oxygen

Gene Ontology:
Function: FMN binding; ion binding; cation binding; metal ion binding; transition metal ion binding; iron ion binding; oxidoreductase activity; catalytic activity; binding; nucleotide binding
Process: oxidation reduction; metabolic process

References:
PMID 3139648, PMID 8091229, PMID 17322287, PMID 14562106, PMID 14557538, PMID 15082539, PMID 16407065